NADH dehydrogenase (ubiquinone) 1 alpha/beta subcomplex 1, acyl-carrier protein
KEGG ortholog K03955
Symbol: NDUFAB1

Pathways:
  Oxidative phosphorylation (map00190)
  Metabolic pathways (map01100)
  Thermogenesis (map04714)
  Retrograde endocannabinoid signaling (map04723)
  Non-alcoholic fatty liver disease (map04932)
  Alzheimer disease (map05010)
  Parkinson disease (map05012)
  Amyotrophic lateral sclerosis (map05014)
  Huntington disease (map05016)
  Prion disease (map05020)
  Pathways of neurodegeneration - multiple diseases (map05022)
  Chemical carcinogenesis - reactive oxygen species (map05208)
  Diabetic cardiomyopathy (map05415)

Modules:
  NADH dehydrogenase (ubiquinone) 1 alpha subcomplex (M00146)
  Fatty acid biosynthesis in mitochondria, animals (M00873)
  Fatty acid biosynthesis in mitochondria, fungi (M00874)

Genes in model organisms:
  Homo sapiens (human): NDUFAB1
  Mus musculus (house mouse): Ndufab1-ps, Ndufab1
  Drosophila melanogaster (fruit fly): ND-ACP
  Caenorhabditis elegans (nematode): ndab-2, ndab-1
  Saccharomyces cerevisiae (budding yeast): ACP1
  Arabidopsis thaliana (thale cress): mtACP2, MTACP-1, mtACP3
  Rattus norvegicus (rat): Ndufab1
  Danio rerio (zebrafish): ndufab1b, ndufab1a
  Schizosaccharomyces pombe (fission yeast): SPOM_SPAC4H3.09
  Oryza sativa japonica (Japanese rice): 4332854, 4338621, 4342743

Cross-references:
  TC: 3.D.1.6

References:
  Loeffen JL et al. cDNA of eight nuclear encoded subunits of NADH:ubiquinone oxidoreductase: human complex I cDNA characterization completed. Biochem Biophys Res Commun 253:415-22 (1998) PMID:9878551
  Runswick MJ et al. Presence of an acyl carrier protein in NADH:ubiquinone oxidoreductase from bovine heart mitochondria. FEBS Lett 286:121-4 (1991) PMID:1907568
